A lipid-related gene of Macaca mulatta (LIPID MAPS Proteome Database).

Together, these records describe Tesb, testis specific basic protein (Macaca mulatta).